Candidate Homo sapiens genes, from OCR of the figure and alias matching: IL1B, NDUFA13, JAK2, STAT3, SOCS3

Caption: Schematic diagram of the proposed mechanism by which OCA may modulate the IL-6/Jak-2/STAT3 signalling pathway in HCC cells. FXR deficiency leads to activation of STAT3 pathway by increasing IL-1β which subsequently increases IL-6 levels. IL-6 then binds to IL-6 receptor (IL-6R) leading to Jak-2 phosphorylation via glycoprotein 130 (gp130) consequently activating STAT3 phosphorylation. STAT3 homodimers are then formed and translocated to the nucleus leading to the activation of many downstream target genes responsible for hepatic carcinogenesis such as SOCS3, the FXR target gene and the feedback inhibitor of STAT3.
Paper: The FXR Agonist, Obeticholic Acid, Suppresses HCC Proliferation & Metastasis: Role of IL-6/STAT3 Signalling Pathway. Yasmeen M. Attia, et al. Sci Rep. 2017;7:12502. PMC5624958, F7
Pathway figure: Schematic diagram of the proposed mechanism by which OCA may modulate the IL-6/Jak-2/STAT3 signalling pathway in HCC cells
